MNXR167088: reaction in the MetaNetX namespace

Reaction: dodecanoyl-CoA (MNXM1092909) + sn-glycerol 3-phosphate (MNXM66) = 1-dodecanoyl-sn-glycerol 3-phosphate (MNXM1103432) + CoA (MNXM727276)
Mass and charge balanced.
Compounds:
- dodecanoyl-CoA (MNXM1092909; chebi:57375), C33H54N7O17P3S, charge -4, SMILES CCCCCCCCCCCC(=O)SCCNC(=O)CCNC(=O)[C@H](O)C(C)(C)COP(=O)([O-])OP(=O)([O-])OC[C@H]1O[C@@H](N2C=NC3=C2N=CN=C3N)[C@H](O)[C@@H]1OP(=O)([O-])[O-]
- sn-glycerol 3-phosphate (MNXM66; chebi:57597), C3H7O6P, charge -2, SMILES O=P([O-])([O-])OC[C@H](O)CO
- 1-dodecanoyl-sn-glycerol 3-phosphate (MNXM1103432; chebi:72682), C15H29O7P, charge -2, SMILES CCCCCCCCCCCC(=O)OC[C@@H](O)COP(=O)([O-])[O-]
- CoA (MNXM727276; chebi:57287), C21H32N7O16P3S, charge -4, SMILES CC(C)(COP(=O)([O-])OP(=O)([O-])OC[C@H]1O[C@@H](N2C=NC3=C2N=CN=C3N)[C@H](O)[C@@H]1OP(=O)([O-])[O-])[C@@H](O)C(=O)NCCC(=O)NCCS

The same reaction in each source database:
- Rhea 35727: dodecanoyl-CoA + sn-glycerol 3-phosphate = 1-dodecanoyl-sn-glycerol 3-phosphate + CoA
- VMH HMR_0486: Dodecanoyl-CoA (n-C12:0CoA) + Glycerol 3-phosphate => Coenzyme A + 1-Dodecanoyl-Glycero-3-Phosphate
